# Phagocyte NADPH oxidase complex, RAC3 variant
Organism: Homo sapiens
Complex Portal accession: CPX-6135
Also called: Microbicidal nicotinamide adenine dinucleotide phosphate (NADPH) oxidase complex complex

Plays a crucial role in host defense against microbial infections by generating reactive oxygen species. Transfers electrons across the wall of the phagocytic vacuole, forming superoxide in the lumen and promoting microbial killing through the generation of reactive oxygen species and through the activity of myeloperoxidase.

Properties: In resting cells, NCF1 , NCF2, and NCF4 exist in a cytoplasmic complex which, upon activation, translocates to the membrane and associates with CYBA and CYBB (cytochrome b558) to form the enzyme. The binding of the small GTPase RAC2 appears to be a key stage in both translocation and activation, in part by which appears to inducing a conformation change in NCF2

Gene Ontology: plasma membrane (GO:0005886); NADPH oxidase complex (GO:0043020); superoxide-generating NADPH oxidase activity (GO:0016175); respiratory burst (GO:0045730)

Components:
GTP(4-) (CHEBI:37565)
FAD(3-) (CHEBI:57692)
CYBB (NADPH oxidase 2, UniProt P04839)
CYBA (Cytochrome b-245 light chain, UniProt P13498)
NCF1 (Neutrophil cytosol factor 1, UniProt P14598)
NCF2 (Neutrophil cytosol factor 2, UniProt P19878)
RAC3 (Ras-related C3 botulinum toxin substrate 3, UniProt P60763)
NCF4 (Neutrophil cytosol factor 4, UniProt Q15080)

Disease: Granulomatous disease, chronic, cytochrome-b-negative, autosomal recessive: A disorder characterized by the inability of neutrophils and phagocytes to kill microbes that they have ingested. Patients suffer from life-threatening bacterial/fungal infections.; Granulomatous disease, chronic, X-linked: A disorder characterized by the inability of neutrophils and phagocytes to kill microbes that they have ingested. Patients suffer from life-threatening bacterial/fungal infections.; Granulomatous disease, chronic, cytochrome-b-positive 1, autosomal recessive: A disorder characterized by the inability of neutrophils and phagocytes to kill microbes that they have ingested. Patients suffer from life-threatening bacterial/fungal infections.; Granulomatous disease, chronic, cytochrome-b-positive 2, autosomal recessive: A disorder characterized by the inability of neutrophils and phagocytes to kill microbes that they have ingested. Patients suffer from life-threatening bacterial/fungal infections.; Granulomatous disease, chronic, cytochrome-b-positive 3, autosomal recessive : A disorder characterized by the inability of neutrophils and phagocytes to kill microbes that they have ingested. Patients suffer from life-threatening bacterial/fungal infections.
EC: 3.6.5.2
Rhea reactions: RHEA:19669
PDB structures: 1wlp, 1w70, 1E96, 1OEY
Evidence: biological system reconstruction evidence based on inference from background scientific knowledge used in manual assertion (ECO:0005547)
References: PMID 24598074, PMID 27048830, PMID 16326715